MNXR145262: Hypoxanthine dehydrogenase

Reaction: NADH + xanthine + H(+) = hypoxanthine + NAD(+) + H2O
Mass and charge balanced.
EC numbers: 1.17.1.4 (xanthine dehydrogenase)

The same reaction in each source database:
- BiGG HXAND (Hypoxanthine dehydrogenase): H+ + Nicotinamide adenine dinucleotide - reduced + Xanthine = H2O H2O + Hypoxanthine + Nicotinamide adenine dinucleotide
- KEGG R01768 (hypoxanthine:NAD+ oxidoreductase): Hypoxanthine + NAD+ + H2O <=> Xanthine + NADH + H+
- MetaCyc RXN-7682: hypoxanthine + NAD+ + H2O => xanthine + NADH + H+
- Rhea 24670: hypoxanthine + NAD(+) + H2O = xanthine + NADH + H(+)
- SABIO-RK 323: NAD+ + H2O + Hypoxanthine = NADH + H+ + Xanthine
- ModelSEED rxn01297 (hypoxanthine:NAD+ oxidoreductase; R01768; Xanthine:NAD+ oxidoreductase; hypoxanthine dehydrogenase): H2O + NAD + HYXN = NADH + H+ + XAN
- ModelSEED rxn32917 (hypoxanthine:NAD+ oxidoreductase; Xanthine:NAD+ oxidoreductase; hypoxanthine dehydrogenase; rxn1276_x): H2O + NAD + HYXN = NADH + H+ + XAN
- VMH HXAND: Water + Nicotinamide adenine dinucleotide + Hypoxanthine => h + Nicotinamide adenine dinucleotide - reduced + Xanthine
- VMH r0394: Water + Nicotinamide adenine dinucleotide + Hypoxanthine => h + Nicotinamide adenine dinucleotide - reduced + Xanthine
